Octadecatetraenoyl-ACP (n-C18:4ACP) (cpd29720) in ModelSEED biochemistry

Formed in:
- 12 NADPH + 19 H+ + Acetoacetyl-ACP + 7 Malonyl-acyl-carrierprotein- <=> 8 H2O + 12 NADP + 7 CO2 + 7 ACP + Octadecatetraenoyl-ACP (n-C18:4ACP) (rxn30459)
Consumed in:
- Glycerol-3-phosphate + 0.08 Hexadecenoyl-ACP + 0.04 Octadecanoyl-ACP + 0.06 Octadecynoyl-ACP + 1.38 Palmitoyl-ACP + 0.26 Myristoyl-ACPs + 0.06 cis-octadec-11-enoyl-[acyl-carrier protein] + 0.12 Octadecatetraenoyl-ACP (n-C18:4ACP) <=> 2 ACP + 0.02 Phosphatidate (S. typhimurium) (rxn30511)